Dimethylnitrosamine
Mus musculus, Comparative Toxicogenomics Database, MeSH D004128

Dimethylnitrosamine results in increased expression of mRNA:
- Ifnb1, Il1b, Il1r1, Il6, Tnf (PMID 17869372)
- Mir22, Mir409, Mir543 (PMID 29777724)
- Acta2, Serpinh1 (PMID 18239293)
- Tgfb1, Timp1 (PMID 16603200)

Dimethylnitrosamine results in increased expression of protein:
- Acta2 (PMID 19647758)
- Pcna (PMID 19555203)
- Raf1 (PMID 11884234)

Dimethylnitrosamine affects the expression of mRNA:
- Il18, Il1a (PMID 17869372)
- Cxcl9 (PMID 11356909)

Dimethylnitrosamine results in increased activity of protein:
- Gpt (PMID 3795300)
- Nfe2l2 (PMID 30203046)

Dimethylnitrosamine results in increased phosphorylation of protein:
- Mapk1, Mapk3 (PMID 11884234)

Dimethylnitrosamine results in decreased activity of protein:
- Ahr (PMID 30203046)

Dimethylnitrosamine results in decreased expression of mRNA:
- Cyp2e1 (PMID 11356909)

Dimethylnitrosamine affects the localization of protein:
- Kras (PMID 11884234)

Interactions in context:
- Vitamin B 12 inhibits the reaction [Dimethylnitrosamine results in increased expression of ACTA2 mRNA] (PMID 18239293)
- CSF3 protein affects the reaction [Dimethylnitrosamine affects the expression of IL18 mRNA] (PMID 17869372)
- CSF3 protein affects the reaction [Dimethylnitrosamine affects the expression of IL1A mRNA] (PMID 17869372)
- CSF3 protein affects the reaction [Dimethylnitrosamine results in increased expression of IFNB1 mRNA] (PMID 17869372)
- CSF3 protein affects the reaction [Dimethylnitrosamine results in increased expression of IL1R1 mRNA] (PMID 17869372)
- CSF3 protein affects the reaction [Dimethylnitrosamine results in increased expression of TGFB1 mRNA] (PMID 17869372)
- CSF3 protein inhibits the reaction [Dimethylnitrosamine results in increased expression of TNF mRNA] (PMID 17869372)
- CSF3 protein promotes the reaction [Dimethylnitrosamine results in increased expression of IL1B mRNA] (PMID 17869372)
- CSF3 protein promotes the reaction [Dimethylnitrosamine results in increased expression of IL6 mRNA] (PMID 17869372)
- diisopropyl 1,3-dithiol-2-ylidenemalonate inhibits the reaction [Dimethylnitrosamine results in increased activity of GPT protein] (PMID 3795300)
- Dimethylnitrosamine results in decreased expression of and affects the localization of KRAS protein (PMID 19555203)
- Tetrachlorodibenzodioxin promotes the reaction [Dimethylnitrosamine affects the localization of KRAS protein] (PMID 11884234)
- Tetrachlorodibenzodioxin promotes the reaction [Dimethylnitrosamine results in decreased expression of KRAS protein] (PMID 19555203)
- Dimethylnitrosamine results in increased phosphorylation of and results in increased activity of MAPK1 protein (PMID 19555203)
- Tetrachlorodibenzodioxin promotes the reaction [Dimethylnitrosamine results in increased phosphorylation of and results in increased activity of MAPK1 protein] (PMID 19555203)
- Dimethylnitrosamine results in increased phosphorylation of and results in increased activity of MAPK3 protein (PMID 19555203)
- Tetrachlorodibenzodioxin promotes the reaction [Dimethylnitrosamine results in increased phosphorylation of and results in increased activity of MAPK3 protein] (PMID 19555203)
- [Tetrachlorodibenzodioxin co-treated with Dimethylnitrosamine] results in increased expression of PCNA protein (PMID 11884234)
- Tetrachlorodibenzodioxin promotes the reaction [Dimethylnitrosamine results in increased expression of PCNA protein] (PMID 19555203)
- Tetrachlorodibenzodioxin promotes the reaction [Dimethylnitrosamine results in increased expression of RAF1 protein] (PMID 11884234, 19555203)
- Vitamin B 12 inhibits the reaction [Dimethylnitrosamine results in increased expression of SERPINH1 mRNA] (PMID 18239293)
- bicyclol inhibits the reaction [Dimethylnitrosamine results in increased expression of TGFB1 mRNA] (PMID 16603200)
- bicyclol inhibits the reaction [Dimethylnitrosamine results in increased expression of TIMP1 mRNA] (PMID 16603200)

Effects on cell and tissue processes:
- Dimethylnitrosamine results in increased cellular response to DNA damage stimulus, in Liver (PMID 29777724)
- Dimethylnitrosamine results in increased DNA modification, in Hepatocytes, Cells, Cultured (PMID 30714215)
- Dimethylnitrosamine results in increased necrotic cell death, in Liver (PMID 29777724)
